Relations of Homo sapiens PLA2G2E in Comparative Toxicogenomics Database, through Pathway Commons
Pathway Commons computed the links between genes from records about chemicals. Many just mean that two genes share a chemical or a treatment in the cited papers.

PLA2G2E is affected by CGP 52608 [PMID 28238834]; Resveratrol [PMID 23557933]; aflatoxin B1 [PMID 27153756]; benzo[a]pyrene [PMID 27901495]; bis(2-ethylhexyl) phthalate [PMID 28412506]; paracetamol [PMID 26690555, 33387578].
PLA2G2E is in a complex with RORA.